Pathway figure: Hedgehog (Hh) signaling pathway contributes to hepatic carcinogenesis
Paper: Hedgehog Signaling, a Critical Pathway Governing the Development and Progression of Hepatocellular Carcinoma. Jia Ding, et al. Cells. 2021 Jan;10(1):123. PMC7826706, F1
Text mining of the figure suggests these Homo sapiens genes: SMO, SMAD2, SMAD3, PTCH1, SUFU, NANOG, CD44, SMAD4, ZEB1, ABCC1, TAP1

Caption: Hedgehog (Hh) signaling pathway contributes to hepatic carcinogenesis. The canonical Hh pathway starts from the Hh ligands binding to the 12-pass transmembrane protein patched 1 (PTCH1), which liberates SMO and further promotes the translocation of GLI into the nucleus. The non-canonical Hh pathway does not involve the ligand and receptor (PCTH1), and is operated in an SMO-independent fashion. In fact, it is activated by other factors, such as TGF-β. TGF-β binds to TGF-β receptor II and facilitates the phosphorylation of SMAD2/3, and then p-SMAD2/3 is translocated into the nucleus together with SMAD4. The GLI transcription factor may interact with the SMAD complex and co-transact GLI targeting genes although how SMAD and GLIs work together in co-transactivation of the targeting genes is unclear. These targeting genes are involved in chronic inflammation and its transformation to oncogenic initiation, together with the fibrogenic (TGF-β) and oncogenic (c-Myc, Wnt, Nanog) factors. Hh signaling plays a critical role in maintenance of stem-like properties (CD133, CD44 and Nanog) in onset of epithelial mesenchymal transition (EMT) and in HCC invasion and metastasis through Snail, Twist, Zeb-1 and MMPs, as well as in drug resistance through ABCC1 and TAP1. The Hh signaling is self-amplified through a positive feedback of its signaling molecules as targeting genes (PTCH1 and GLI1), and the activated cells produce more ligands under an oncogenic status.
